Organism: Pseudomonas aeruginosa PAO1
Source: PAMDB

## Proteins
3-ketoacyl-CoA thiolase (fadA, PA3013); 3-oxoacyl-[acyl-carrier-protein] reductase (fabG, PA2967); Acyl-CoA thioesterase 2 (tesB, PA3942); Acyl-CoA thioesterase I (tesA, PA2856); Fatty acid oxidation complex subunit alpha (fadB, PA3014)

## Metabolites
Acetyl-CoA; Coenzyme A; Glycerophosphocholine; Hydrogen ion; NADP; NADPH; Palmitic acid; Palmityl-CoA; Water

Pathway: Biosynthesis of unsaturated fatty acids (pae01040)